Regulon: yybP-ykoY regulon
Species: Shewanella sp MR-7
Database: RegPrecise 3
Regulator family: RF00080
Regulog: yybP-ykoY - Shewanellaceae
Regulator type: RNA regulatory element
Size: 1 genes in 1 operons
Method: comparative genomics reconstruction; positions are relative to the first gene's start codon

Regulated operons:
Operon COG2119
  Element: CCACCTCGCTTCGGG... at -158 (score 45.1)
  COG2119 (Shewmr7_0946): Predicted memrane protein, COG2119
